# Vitamin B12 deficiency anaemia
KEGG disease H01277
Category: Hematologic disease

Vitamin B12 deficiency anaemia is caused by intestinal malabsorption of cobalamin. Imerslund-Grasbeck syndrome (IGS) is an autosomal recessive disorder characterized by juvenile megaloblastic anaemia and neurological symptoms such as peripheral neuropathy, cognitive problems, and dementia. If untreated, the disease is fatal. Biallelic mutations either in the cubilin (CUBN) or amnionless (AMN) gene cause IGS. Both proteins are involved in intestinal absorption and renal tubular reabsorption. Hereditary intrinsic factor deficiency (IFD) is a phenotype that is caused by mutations in CBLIF, the gene encoding intrinsic factor.

## Genes
- (IGS1) CUBN (cubilin)
- (IGS2) AMN (amnion associated transmembrane protein)
- (IFD) CBLIF (cobalamin binding intrinsic factor)

## Pathways
- Vitamin digestion and absorption (hsa04977)

## Networks
- Cobalamin transport and metabolism (nt06538)

## Subgroups
- Imerslund-Grasbeck syndrome (IGS)
- Intrinsic factor deficiency (IFD)

## Classification
- Human diseases in ICD-11 classification > 03 Diseases of the blood or blood-forming organs > Anaemias or other erythrocyte disorders > Nutritional or metabolic anaemias > 3A01  Megaloblastic anaemia due to vitamin B12 deficiency
- Pathway-based classification of diseases > Cofactor/vitamin metabolism > nt06538  Cobalamin transport and metabolism

## Cross-references
- ICD-11: 3A01
- MeSH: C563242
- OMIM: 261100 618882 261000

## References
- Grasbeck R. Imerslund-Grasbeck syndrome (selective vitamin B(12) malabsorption with proteinuria). Orphanet J Rare Dis 1:17 (2006) doi:10.1186/1750-1172-1-17
- Aminoff M et al. Mutations in CUBN, encoding the intrinsic factor-vitamin B12 receptor, cubilin, cause hereditary megaloblastic anaemia 1. Nat Genet 21:309-13 (1999) PMID:10080186 [CUBN]
- De Filippo G et al. Imerslund-Grasbeck syndrome in a 25-month-old Italian girl caused by a homozygous mutation in AMN. Ital J Pediatr 39:58 (2013) PMID:24044590 [AMN]
- Tanner SM et al. Hereditary juvenile cobalamin deficiency caused by mutations in the intrinsic factor gene. Proc Natl Acad Sci U S A 102:4130-3 (2005) PMID:15738392 [CBLIF]
